Type: phenotype
Organism: Homo sapiens

Curated causal relations that act on it:
- ANKRD11 (Ankyrin repeat domain-containing protein 11) up-regulates [this phenotype] (indirect).
  Evidence (PMID 29274743; Mus musculus, brain): We found that Ankrd11 knockdown disrupted dendrite and spine formation in developing pyramidal neurons.
- Actin_cytoskeleton_reorganization (phenotype) up-regulates [this phenotype] (indirect).
  Evidence (PMID 14684878; Homo sapiens): Dendritic spines are small protrusions found on dendrites of principal neurons of mammalian brain. Serving as postsynaptic compartments for individual excitatory inputs, spines show rapid movements and shape changes that are influenced by synaptic activity. The structural modifications of spines are believed to represent morphological correlates of synaptic plasticity. The form and motility of spines are determined mainly by the actin cytoskeleton
- CTTN (Src substrate cortactin) up-regulates [this phenotype] (indirect).
  Evidence (PMID 14684878; Homo sapiens): Cortactin is an F-actin binding protein and activator of the Arp2/3 actin nucleation machinery that also interacts with the postsynaptic density (PSD) protein Shank. Cortactin is concentrated in dendritic spines of cultured hippocampal neurons, and the N-terminal half of the protein containing the Arp2/3 and F-actin binding domains is necessary and sufficient for spine targeting.
- F-actin_assembly (phenotype) up-regulates [this phenotype] (indirect).
  Evidence (PMID 14684878; Homo sapiens): Dendritic spines are small protrusions found on dendrites of principal neurons of mammalian brain. Serving as postsynaptic compartments for individual excitatory inputs, spines show rapid movements and shape changes that are influenced by synaptic activity. The structural modifications of spines are believed to represent morphological correlates of synaptic plasticity. The form and motility of spines are determined mainly by the actin cytoskeleton
- TANC1 (Protein TANC1) up-regulates [this phenotype].
  Evidence (PMID 21068316; Rattus norvegicus): In the present study, we provide evidence that TANC1 and its close relative TANC2 regulate dendritic spines and excitatory synapses. our results indicate that TANC-dependent spine/synapse maintenance requires TANC binding to PSD-95, which promotes synaptic localization of TANC proteins. Thus, it is likely that interaction with PSD-95 concentrates TANC proteins at synapses, where they play a role in mediating PSD-95-dependent maintenance of spines and synapses.
- TANC2 (Protein TANC2) up-regulates [this phenotype].
  Evidence (PMID 21068316; Rattus norvegicus): In the present study, we provide evidence that TANC1 and its close relative TANC2 regulate dendritic spines and excitatory synapses. our results indicate that TANC-dependent spine/synapse maintenance requires TANC binding to PSD-95, which promotes synaptic localization of TANC proteins. Thus, it is likely that interaction with PSD-95 concentrates TANC proteins at synapses, where they play a role in mediating PSD-95-dependent maintenance of spines and synapses.

Regulated entity: Dendritic_spine_morphogenesis
Identifier: SIGNOR-PH183